Cntn5 (MGI:MGI:3042287)
GO-CAM causal activity model. Organism: Mus musculus.

Annotated activities:
- Cntn5 acts causally upstream of or within sensory perception of sound [mutant phenotype: PMID 12653969]